Organism: Homo sapiens

Ligands in cell-cell communication lists:
NECTIN1 (Nectin-1): listed by CellChatDB (via LIANA), CellPhoneDB (via LIANA), Cellinker (via LIANA), ConnectomeDB2025, ICELLNET (via LIANA), ICELLNET v2, LIANA consensus, NicheNet v2, OmniPath ligrecextra, connectomeDB2020; Checkpoint: Nectin; plasma membrane ligand; PMID 26927206, 30759143, 17971293, 23027581
PVR (Poliovirus receptor): listed by CellPhoneDB (via LIANA), CellPhoneDB v5, ConnectomeDB2025, ICELLNET (via LIANA), ICELLNET v2, LRdb, NicheNet v2, OmniPath ligrecextra, connectomeDB2020; Signaling by Poliovirus receptor; ligand-receptor; Checkpoint: Nectin; plasma membrane; secreted ligand; PMID 9626554, 17971293, 15034010, 24658051, 19056733, 33961781, 30528596
NECTIN2 (Nectin-2): listed by Baccin 2019 (via LIANA), ICELLNET (via LIANA), ICELLNET v2, LIANA consensus, NicheNet v2, connectomeDB2020; Checkpoint: Nectin; plasma membrane ligand; PMID 27192565, 30888046
NAALADL1 (Aminopeptidase NAALADL1): listed by Cellinker (via LIANA), NicheNet v2

Receptor: CD96
Protein name: T-cell surface protein tactile